Transport (part 2 of 10)

ModelSEED model template for human. Each reaction is followed by the functional roles that bring it into a model.

0.5 O2 [inside] + 2 H+ [inside] + Ubiquinol-8 [inside] <=> H2O [inside] + 2 H+ [outside] + Ubiquinone-8 [inside] (rxn08288; gapfilling)
Cytidine [inside] <=> Cytidine [outside] (rxn08290; gapfilling)
Deoxyadenosine [inside] <=> Deoxyadenosine [outside] (rxn08293; gapfilling)
D-Alanine [inside] <=> D-Alanine [outside] (rxn08302; gapfilling)
H2O [inside] + ATP [inside] + meso-2,6-Diaminopimelate [outside] <=> ADP [inside] + Phosphate [inside] + H+ [inside] + meso-2,6-Diaminopimelate [inside] (rxn08304; gapfilling)
Decanoate [inside] <=> Decanoate [outside] (rxn08314; gapfilling)
Deoxycytidine [inside] <=> Deoxycytidine [outside] (rxn08317; gapfilling)
ddca [inside] <=> ddca [outside] (rxn08318; gapfilling)
H+ [outside] + Deoxyguanosine [outside] <=> H+ [inside] + Deoxyguanosine [inside] (rxn08323; conditional)
  requires: Nucleoside permease NupC OR Nucleoside permease nupG
H+ [outside] + Deoxyinosine [outside] <=> H+ [inside] + Deoxyinosine [inside] (rxn08343; conditional)
  requires: Nucleoside permease NupC OR Nucleoside permease nupG
H+ [outside] + D-Lactate [outside] <=> H+ [inside] + D-Lactate [inside] (rxn08350; gapfilling)
DMSO [inside] + Menaquinol 8 [outside] <=> H2O [inside] + Methyl sulfide [inside] + Menaquinone 8 [outside] (rxn08355; gapfilling)
DMSO [inside] + 2-Demethylmenaquinol 8 [outside] <=> H2O [inside] + Methyl sulfide [inside] + 2-Demethylmenaquinone 8 [outside] (rxn08357; gapfilling)
Methyl sulfide [inside] <=> Methyl sulfide [outside] (rxn08359; gapfilling)
D-Serine [inside] <=> D-Serine [outside] (rxn08373; gapfilling)
H+ [outside] + Deoxyuridine [outside] <=> H+ [inside] + Deoxyuridine [inside] (rxn08376; conditional)
  requires: Nucleoside permease NupC OR Nucleoside permease nupG
Deoxyuridine [inside] <=> Deoxyuridine [outside] (rxn08377; gapfilling)
Aminoethanol [inside] <=> Aminoethanol [outside] (rxn08424; gapfilling)
H+ [outside] + Ethanol [outside] <=> H+ [inside] + Ethanol [inside] (rxn08427; gapfilling)
Ethanol [inside] <=> Ethanol [outside] (rxn08428; gapfilling)
Fe+2 [inside] <=> Fe+2 [outside] (rxn08475; gapfilling)
Phosphoenolpyruvate [inside] + D-Fructose [outside] <=> Pyruvate [inside] + D-fructose-6-phosphate [inside] (rxn08535; gapfilling)
D-Fructose [inside] <=> D-Fructose [outside] (rxn08537; gapfilling)
2 H+ [outside] + Fumarate [outside] <=> 2 H+ [inside] + Fumarate [inside] (rxn08542; conditional)
  requires: Aerobic C4-dicarboxylate transporter for fumarate, L-malate, D-malate, succunate, aspartate
3 H+ [outside] + Fumarate [outside] <=> 3 H+ [inside] + Fumarate [inside] (rxn08543; gapfilling)
Fumarate [inside] <=> Fumarate [outside] (rxn08544; gapfilling)
Glycerophosphocholine [inside] <=> Glycerophosphocholine [outside] (rxn08554; gapfilling)
sn-glycero-3-Phospho-1-inositol [inside] <=> sn-glycero-3-Phospho-1-inositol [outside] (rxn08564; gapfilling)
H+ [outside] + D-Galactonate [outside] <=> H+ [inside] + D-Galactonate [inside] (rxn08578; conditional)
  requires: D-galactonate transporter
D-Mucic acid [inside] <=> D-Mucic acid [outside] (rxn08581; gapfilling)
Galactose [inside] <=> Galactose [outside] (rxn08585; gapfilling)
H2O [inside] + D-Glucose [inside] + Ubiquinone-8 [outside] => H+ [inside] + GLCN [inside] + Ubiquinol-8 [outside] (rxn08608; conditional)
  requires: Soluble aldose sugar dehydrogenase, PQQ-dependent (EC 1.1.5.-) OR Glucose dehydrogenase, PQQ-dependent (EC 1.1.5.2)
GLCN [inside] <=> GLCN [outside] (rxn08610; gapfilling)
D-Glucarate [inside] <=> D-Glucarate [outside] (rxn08614; gapfilling)
D-Glucose [inside] <=> D-Glucose [outside] (rxn08617; gapfilling)
L-Glutamine [inside] <=> L-Glutamine [outside] (rxn08625; gapfilling)
L-Glutamate [outside] + GABA [inside] <=> L-Glutamate [inside] + GABA [outside] (rxn08628; conditional)
  requires: Probable glutamate/gamma-aminobutyrate antiporter
L-Glutamate [inside] <=> L-Glutamate [outside] (rxn08633; gapfilling)
D-Glyceraldehyde [inside] <=> D-Glyceraldehyde [outside] (rxn08635; gapfilling)
BET [inside] <=> BET [outside] (rxn08639; gapfilling)
Phosphate [inside] + Glycerol-3-phosphate [outside] <=> Phosphate [outside] + Glycerol-3-phosphate [inside] (rxn08642; gapfilling)
Glycerol-3-phosphate [inside] <=> Glycerol-3-phosphate [outside] (rxn08643; gapfilling)
H+ [outside] + Glycerate [outside] <=> H+ [inside] + Glycerate [inside] (rxn08644; gapfilling)
Glycolate [inside] <=> Glycolate [outside] (rxn08653; gapfilling)
Glycine [outside] + Na+ [outside] <=> Glycine [inside] + Na+ [inside] (rxn08661; conditional)
  requires: Na(+)-linked D-alanine glycine permease
Guanosine [inside] <=> Guanosine [outside] (rxn08672; gapfilling)
Oxidized glutathione [inside] <=> Oxidized glutathione [outside] (rxn08674; gapfilling)
GTP [inside] <=> GTP [outside] (rxn08680; gapfilling)
Guanine [inside] <=> Guanine [outside] (rxn08682; gapfilling)
H2S [inside] <=> H2S [outside] (rxn08689; gapfilling)
H2 [inside] <=> H2 [outside] (rxn08691; gapfilling)
H+ [outside] + 3-Coumaric acid [outside] <=> H+ [inside] + 3-Coumaric acid [inside] (rxn08701; gapfilling)
Palmitate [inside] <=> Palmitate [outside] (rxn08704; gapfilling)
hexadecenoate [inside] <=> hexadecenoate [outside] (rxn08705; gapfilling)
H+ [outside] + Hexanoate [outside] <=> H+ [inside] + Hexanoate [inside] (rxn08714; gapfilling)
H2O [inside] + ATP [inside] + Hg2+ [inside] => ADP [inside] + Phosphate [inside] + H+ [inside] + Hg2+ [outside] (rxn08715; conditional)
  requires: Lead, cadmium, zinc and mercury transporting ATPase (EC 3.6.3.3) (EC 3.6.3.5)
L-Histidine [inside] <=> L-Histidine [outside] (rxn08721; gapfilling)
H+ [outside] + Dihydro-3-coumaric acid [outside] <=> H+ [inside] + Dihydro-3-coumaric acid [inside] (rxn08725; gapfilling)
2 H+ [inside] + H2 [inside] + Ubiquinone-8 [inside] => 2 H+ [outside] + Ubiquinol-8 [inside] (rxn08734; conditional)
  requires: (Uptake hydrogenase large subunit (EC 1.12.99.6) AND Uptake hydrogenase small subunit precursor (EC 1.12.99.6)) OR (Ni,Fe-hydrogenase I cytochrome b subunit AND Ni,Fe-hydrogenase III medium subunit AND Formate hydrogenlyase subunit 3 AND Formate hydrogenlyase subunit 2 AND Formate hydrogenlyase subunit 7 AND Cytochrome d ubiquinol oxidase subunit I (EC 1.10.3.-) AND Formate hydrogenlyase subunit 6 AND Formate hydrogenlyase subunit 4 AND Formate hydrogenlyase complex 3 iron-sulfur protein AND Formate hydrogenlyase subunit 5)
2 H+ [inside] + H2 [inside] + Menaquinone 8 [inside] => 2 H+ [outside] + Menaquinol 8 [inside] (rxn08735; conditional)
  requires: Uptake hydrogenase large subunit (EC 1.12.99.6) AND Uptake hydrogenase small subunit precursor (EC 1.12.99.6)
2 H+ [inside] + H2 [inside] + 2-Demethylmenaquinone 8 [inside] => 2 H+ [outside] + 2-Demethylmenaquinol 8 [inside] (rxn08736; conditional)
  requires: Uptake hydrogenase large subunit (EC 1.12.99.6) AND Uptake hydrogenase small subunit precursor (EC 1.12.99.6)
HYXN [inside] <=> HYXN [outside] (rxn08737; gapfilling)
H+ [outside] + L-Idonate [outside] <=> H+ [inside] + L-Idonate [inside] (rxn08742; conditional)
  requires: L-idonate, D-gluconate, 5-keto-D-gluconate transporter
L-Isoleucine [inside] <=> L-Isoleucine [outside] (rxn08747; gapfilling)
H+ [inside] + indol [inside] <=> H+ [outside] + indol [outside] (rxn08750; gapfilling)
H2O [inside] + ATP [inside] + K+ [outside] => ADP [inside] + Phosphate [inside] + H+ [inside] + K+ [inside] (rxn08762; conditional)
  requires: Potassium-transporting ATPase B chain (EC 3.6.3.12) (TC 3.A.3.7.1) OR Potassium-transporting ATPase A chain (EC 3.6.3.12) (TC 3.A.3.7.1) OR Potassium-transporting ATPase C chain (EC 3.6.3.12) (TC 3.A.3.7.1)
H+ [outside] + LACT [outside] <=> H+ [inside] + LACT [inside] (rxn08781; conditional)
  requires: Lactose permease
L-Leucine [inside] <=> L-Leucine [outside] (rxn08786; gapfilling)
L-Lactate [inside] <=> L-Lactate [outside] (rxn08795; gapfilling)
L-Lysine [outside] + H+ [outside] <=> L-Lysine [inside] + H+ [inside] (rxn08854; conditional)
  requires: Lysine-specific permease
L-Lysine [inside] <=> L-Lysine [outside] (rxn08856; gapfilling)
2 H+ [outside] + L-Malate [outside] <=> 2 H+ [inside] + L-Malate [inside] (rxn08865; conditional)
  requires: Aerobic C4-dicarboxylate transporter for fumarate, L-malate, D-malate, succunate, aspartate
3 H+ [outside] + L-Malate [outside] <=> 3 H+ [inside] + L-Malate [inside] (rxn08866; gapfilling)
L-Malate [inside] <=> L-Malate [outside] (rxn08868; gapfilling)
H2O [inside] + ATP [inside] + Maltohexaose [outside] => ADP [inside] + Phosphate [inside] + H+ [inside] + Maltohexaose [inside] (rxn08869; conditional)
  requires: Maltoporin (maltose/maltodextrin high-affinity receptor, phage lambda receptor protein) OR Maltose/maltodextrin ABC transporter, permease protein MalF OR Maltose/maltodextrin ABC transporter, permease protein MalG OR Maltose/maltodextrin transport ATP-binding protein MalK (EC 3.6.3.19) OR Maltose/maltodextrin ABC transporter, substrate binding periplasmic protein MalE
H2O [inside] + ATP [inside] + Maltopentaose [outside] <=> ADP [inside] + Phosphate [inside] + H+ [inside] + Maltopentaose [inside] (rxn08871; gapfilling)
H2O [inside] + ATP [inside] + Maltotetraose [outside] <=> ADP [inside] + Phosphate [inside] + H+ [inside] + Maltotetraose [inside] (rxn08877; gapfilling)
2 Phosphate [inside] + D-mannose-6-phosphate [outside] <=> 2 Phosphate [outside] + D-mannose-6-phosphate [inside] (rxn08879; conditional)
  requires: Hexose phosphate transport protein UhpT
D-Mannose [inside] <=> D-Mannose [outside] (rxn08886; gapfilling)
L-Methionine [inside] <=> L-Methionine [outside] (rxn08920; gapfilling)
H2O [inside] + ATP [inside] + Mg [outside] => ADP [inside] + Phosphate [inside] + H+ [inside] + Mg [inside] (rxn08924; universal)
H+ [outside] + S-Methyl-L-methionine [outside] <=> H+ [inside] + S-Methyl-L-methionine [inside] (rxn08944; gapfilling)
3 H+ [outside] + 2 Na+ [inside] <=> 3 H+ [inside] + 2 Na+ [outside] (rxn08982; gapfilling)
2 H+ [outside] + Na+ [inside] <=> 2 H+ [inside] + Na+ [outside] (rxn08983; gapfilling)
Na+ [inside] <=> Na+ [outside] (rxn08985; gapfilling)
H+ [outside] + Ni2+ [inside] <=> H+ [inside] + Ni2+ [outside] (rxn08990; gapfilling)
Ni2+ [inside] <=> Ni2+ [outside] (rxn08991; gapfilling)
Nicotinamide ribonucleotide [outside] <=> Nicotinamide ribonucleotide [inside] (rxn08995; conditional)
  requires: Ribosyl nicotinamide transporter, PnuC-like
H2O [inside] + Nicotinamide ribonucleotide [outside] <=> H+ [inside] + ribose-5-phosphate [inside] + Nicotinamide [inside] (rxn08996; gapfilling)
Nitrite [inside] <=> Nitrite [outside] (rxn08999; conditional)
  requires: Nitrite extrusion protein NarK
H+ [outside] + Nitrate [inside] + Ubiquinol-8 [inside] => H2O [inside] + Nitrite [inside] + Ubiquinone-8 [inside] (rxn09001; conditional)
  requires: Assimilatory nitrate reductase large subunit (EC:1.7.99.4) OR (Respiratory nitrate reductase delta chain (EC 1.7.99.4) AND Respiratory nitrate reductase beta chain (EC 1.7.99.4) AND Respiratory nitrate reductase gamma chain (EC 1.7.99.4) AND Respiratory nitrate reductase alpha chain (EC 1.7.99.4)) OR Periplasmic nitrate reductase precursor (EC 1.7.99.4) OR Respiratory nitrate reductase subunit, conjectural (EC 1.7.99.4) OR (Nitrate reductase cytochrome c550-type subunit AND Polyferredoxin NapH (periplasmic nitrate reductase) AND Ferredoxin-type protein NapG (periplasmic nitrate reductase) AND Cytochrome c-type protein NapC)
H+ [outside] + Nitrate [inside] + Menaquinol 8 [inside] <=> H2O [inside] + Nitrite [inside] + Menaquinone 8 [inside] (rxn09003; conditional)
  requires: Nitrite reductase [NAD(P)H] large subunit (EC 1.7.1.4) OR Assimilatory nitrate reductase large subunit (EC:1.7.99.4) OR (Respiratory nitrate reductase delta chain (EC 1.7.99.4) AND Respiratory nitrate reductase beta chain (EC 1.7.99.4) AND Respiratory nitrate reductase gamma chain (EC 1.7.99.4) AND Respiratory nitrate reductase alpha chain (EC 1.7.99.4)) OR Periplasmic nitrate reductase precursor (EC 1.7.99.4) OR Respiratory nitrate reductase subunit, conjectural (EC 1.7.99.4)
Nitrite [inside] + Nitrate [outside] <=> Nitrite [outside] + Nitrate [inside] (rxn09004; gapfilling)
Nitrate [inside] <=> Nitrate [outside] (rxn09005; gapfilling)
NO [inside] <=> NO [outside] (rxn09008; gapfilling)
ocdca [inside] <=> ocdca [outside] (rxn09034; gapfilling)
octadecenoate [inside] <=> octadecenoate [outside] (rxn09035; gapfilling)
Orotate [inside] <=> Orotate [outside] (rxn09050; gapfilling)
H+ [outside] + alpha-Tolualdehyde [outside] <=> H+ [inside] + alpha-Tolualdehyde [inside] (rxn09060; gapfilling)
alpha-Tolualdehyde [inside] <=> alpha-Tolualdehyde [outside] (rxn09061; gapfilling)
Phenethylamine [inside] <=> Phenethylamine [outside] (rxn09080; gapfilling)
Heme [outside] <=> Heme [inside] (rxn09116; gapfilling)
L-Phenylalanine [inside] <=> L-Phenylalanine [outside] (rxn09118; gapfilling)
PAN [outside] + Na+ [outside] <=> PAN [inside] + Na+ [inside] (rxn09165; conditional)
  requires: Pantothenate:Na+ symporter (TC 2.A.21.1.1)
Propionate [inside] <=> Propionate [outside] (rxn09172; gapfilling)
H+ [outside] + Phenylpropanoate [outside] <=> H+ [inside] + Phenylpropanoate [inside] (rxn09182; conditional)
  requires: Probable 3-phenylpropionic acid transporter
L-Proline [inside] <=> L-Proline [outside] (rxn09193; conditional)
  requires: L-Proline/Glycine betaine transporter ProP
Ornithine [inside] + Putrescine [outside] <=> Ornithine [outside] + Putrescine [inside] (rxn09214; conditional)
  requires: Putrescine/proton symporter, putrescine/ornithine antiporter PotE
Putrescine [inside] <=> Putrescine [outside] (rxn09216; gapfilling)
Pyruvate [inside] <=> Pyruvate [outside] (rxn09218; gapfilling)
Phosphoenolpyruvate [inside] + Sorbitol [outside] <=> Pyruvate [inside] + D-glucitol 6-phosphate [inside] (rxn09242; conditional)
  requires: PTS system, glucitol/sorbitol-specific IIC component (EC 2.7.1.69) AND Phosphoenolpyruvate-protein phosphotransferase of PTS system (EC 2.7.3.9) AND Phosphocarrier protein of PTS system AND PTS system, glucitol/sorbitol-specific IIB component and second of two IIC components (EC 2.7.1.69) AND PTS system, glucitol/sorbitol-specific IIA component (EC 2.7.1.69)
Sorbitol [inside] <=> Sorbitol [outside] (rxn09243; gapfilling)
L-Serine [outside] + Na+ [outside] <=> L-Serine [inside] + Na+ [inside] (rxn09247; gapfilling)
L-Serine [inside] <=> L-Serine [outside] (rxn09248; gapfilling)
H+ [outside] + Shikimate [outside] <=> H+ [inside] + Shikimate [inside] (rxn09256; gapfilling)
Sulfite [inside] <=> Sulfite [outside] (rxn09260; gapfilling)
Spermidine [inside] <=> Spermidine [outside] (rxn09266; gapfilling)
Succinate [inside] + Fumarate [outside] <=> Succinate [outside] + Fumarate [inside] (rxn09273; gapfilling)
Succinate [inside] + Tartrate [outside] <=> Succinate [outside] + Tartrate [inside] (rxn09283; gapfilling)
Taurine [inside] <=> Taurine [outside] (rxn09286; gapfilling)
Thymidine [inside] <=> Thymidine [outside] (rxn09299; gapfilling)
Thiamin [inside] <=> Thiamin [outside] (rxn09300; gapfilling)
H+ [outside] + L-Threonine [inside] <=> H+ [inside] + L-Threonine [outside] (rxn09304; gapfilling)
L-Threonine [outside] + Na+ [outside] <=> L-Threonine [inside] + Na+ [inside] (rxn09306; gapfilling)
L-Threonine [inside] <=> L-Threonine [outside] (rxn09307; gapfilling)
H+ [outside] + Thymine [inside] <=> H+ [inside] + Thymine [outside] (rxn09308; gapfilling)
H+ [inside] + (CH3)3NO [inside] + Menaquinol 8 [outside] <=> H2O [inside] + (CH3)3N [inside] + Menaquinone 8 [outside] (rxn09314; conditional)
  requires: Cytochrome c-type protein TorC OR Trimethylamine-N-oxide reductase (EC 1.6.6.9) OR Cytochrome c-type protein TorY
H+ [inside] + (CH3)3NO [inside] + 2-Demethylmenaquinol 8 [outside] <=> H2O [inside] + (CH3)3N [inside] + 2-Demethylmenaquinone 8 [outside] (rxn09316; conditional)
  requires: Cytochrome c-type protein TorC OR Trimethylamine-N-oxide reductase (EC 1.6.6.9) OR Cytochrome c-type protein TorY
Myristic acid [inside] <=> Myristic acid [outside] (rxn09331; gapfilling)
L-Tyrosine [inside] <=> L-Tyrosine [outside] (rxn09339; gapfilling)
Uracil [inside] <=> Uracil [outside] (rxn09366; gapfilling)
Uridine [inside] <=> Uridine [outside] (rxn09372; gapfilling)
XAN [inside] <=> XAN [outside] (rxn09378; gapfilling)
Xylose [inside] <=> Xylose [outside] (rxn09385; gapfilling)
H2O [inside] + ATP [inside] + Zn2+ [inside] <=> ADP [inside] + Phosphate [inside] + Zn2+ [outside] + H+ [inside] (rxn09388; gapfilling)
Zn2+ [inside] + H+ [outside] <=> Zn2+ [outside] + H+ [inside] (rxn09389; gapfilling)
5,7,22,24(28)-Ergostatetraenol [inside] <=> 5,7,22,24(28)-Ergostatetraenol [outside] (rxn09645; gapfilling)
Ergosterol [outside] <=> Ergosterol [inside] (rxn09646; gapfilling)
Zymosterol [outside] <=> Zymosterol [inside] (rxn09649; gapfilling)
Xylitol [outside] <=> Xylitol [inside] (rxn09651; gapfilling)
2 H+ [outside] + Urea [outside] <=> 2 H+ [inside] + Urea [inside] (rxn09653; gapfilling)
H+ [outside] + TRHL [outside] <=> H+ [inside] + TRHL [inside] (rxn09655; gapfilling)
H+ [outside] + Sucrose [outside] <=> H+ [inside] + Sucrose [inside] (rxn09658; gapfilling)
Spermine [outside] <=> Spermine [inside] (rxn09659; gapfilling)
H+ [outside] + Spermidine [outside] <=> H+ [inside] + Spermidine [inside] (rxn09660; gapfilling)
H+ [outside] + D-Ribose [outside] <=> H+ [inside] + D-Ribose [inside] (rxn09663; gapfilling)
H+ [outside] + Peptide [outside] <=> H+ [inside] + Peptide [inside] (rxn09664; gapfilling)
Adenosine 3-5-bisphosphate [outside] <=> Adenosine 3-5-bisphosphate [inside] (rxn09665; gapfilling)
octadecynoate [outside] <=> octadecynoate [inside] (rxn09667; gapfilling)
H+ [outside] + Nicotinamide ribonucleotide [outside] <=> H+ [inside] + Nicotinamide ribonucleotide [inside] (rxn09670; gapfilling)
L-Methionine [outside] + H+ [outside] <=> L-Methionine [inside] + H+ [inside] (rxn09672; gapfilling)
H+ [outside] + Maltose [outside] <=> H+ [inside] + Maltose [inside] (rxn09673; gapfilling)
L-Glutamine [outside] + H+ [outside] <=> L-Glutamine [inside] + H+ [inside] (rxn09678; gapfilling)
Glycolaldehyde [outside] <=> Glycolaldehyde [inside] (rxn09680; gapfilling)
H+ [outside] + D-Fructose [outside] <=> H+ [inside] + D-Fructose [inside] (rxn09681; gapfilling)
TTP [outside] <=> TTP [inside] (rxn09686; gapfilling)
H+ [outside] + 7-8-Diaminononanoate [outside] <=> H+ [inside] + 7-8-Diaminononanoate [inside] (rxn09689; gapfilling)
H+ [outside] + L-Cysteine [outside] <=> H+ [inside] + L-Cysteine [inside] (rxn09690; gapfilling)
H+ [outside] + BIOT [outside] <=> H+ [inside] + BIOT [inside] (rxn09693; gapfilling)
H+ [outside] + 8-Amino-7-oxononanoate [outside] <=> H+ [inside] + 8-Amino-7-oxononanoate [inside] (rxn09701; gapfilling)
H+ [outside] + 5-Aminolevulinate [outside] <=> H+ [inside] + 5-Aminolevulinate [inside] (rxn09702; gapfilling)
Indoleacetaldehyde [inside] <=> Indoleacetaldehyde [outside] (rxn09742; gapfilling)
ABEE [inside] <=> ABEE [outside] (rxn09794; gapfilling)
2-Isopropylmalate [inside] <=> 2-Isopropylmalate [outside] (rxn09801; gapfilling)
Glyoxalate [inside] <=> Glyoxalate [outside] (rxn09839; gapfilling)
0.5 O2 [inside] + 2 H+ [inside] + mql7 [inside] <=> H2O [inside] + 2 H+ [outside] + Menaquinone 7 [inside] (rxn10045; gapfilling)
Formate [inside] + 3 H+ [inside] + Menaquinone 8 [inside] <=> CO2 [inside] + 2 H+ [outside] + Menaquinol 8 [inside] (rxn10115; gapfilling)
H+ [outside] + ABEE [outside] <=> H+ [inside] + ABEE [inside] (rxn10421; gapfilling)
H+ [outside] + ACTN [outside] <=> H+ [inside] + ACTN [inside] (rxn10426; gapfilling)
H+ [outside] + ALCTT [outside] <=> H+ [inside] + ALCTT [inside] (rxn10438; gapfilling)
H2O [inside] + ATP [inside] + Ca2+ [outside] <=> ADP [inside] + Phosphate [inside] + Ca2+ [inside] + H+ [inside] (rxn10447; gapfilling)
H2O [inside] + ATP [inside] + Cob(I)alamin-HBI [outside] <=> ADP [inside] + Phosphate [inside] + H+ [inside] + Cob(I)alamin-HBI [inside] (rxn10450; gapfilling)
H2O [inside] + ATP [inside] + Cd2+ [outside] <=> ADP [inside] + Phosphate [inside] + H+ [inside] + Cd2+ [inside] (rxn10453; gapfilling)
MTTL [outside] <=> MTTL [inside] (rxn10470; gapfilling)
Methane [outside] <=> Methane [inside] (rxn10471; gapfilling)
CO [inside] <=> CO [outside] (rxn10480; gapfilling)
H+ [outside] + (CH3)2NH [outside] <=> H+ [inside] + (CH3)2NH [inside] (rxn10497; gapfilling)
1.8 H+ [inside] + H2 [outside] + methanophenazine (oxidized) [inside] <=> 1.8 H+ [outside] + methanophenazine (reduced) [inside] (rxn10517; gapfilling)
H2O [inside] + ATP [inside] + K+ [outside] <=> ADP [inside] + Phosphate [inside] + H+ [outside] + K+ [inside] (rxn10558; gapfilling)
H+ [outside] + 4-Hydroxyphenylacetate [outside] <=> H+ [inside] + 4-Hydroxyphenylacetate [inside] (rxn10559; gapfilling)
H+ [inside] + Indoleacetate [inside] <=> H+ [outside] + Indoleacetate [outside] (rxn10560; gapfilling)
Methanol [outside] <=> Methanol [inside] (rxn10570; gapfilling)
H+ [outside] + monomethylamine [outside] <=> H+ [inside] + monomethylamine [inside] (rxn10573; gapfilling)
1.7 Na+ [inside] + CoM [inside] + N5-methyl-tetrahydrosarcinapterin [inside] <=> 1.7 Na+ [outside] + Methyl CoM [inside] + tetrahydrosarcinapterin [inside] (rxn10576; gapfilling)
N2 [outside] <=> N2 [inside] (rxn10577; gapfilling)
H2O [inside] + ATP [inside] + K+ [outside] + Na+ [inside] <=> ADP [inside] + Phosphate [inside] + H+ [inside] + K+ [inside] + Na+ [outside] (rxn10578; gapfilling)
H+ [outside] + PACT [outside] <=> H+ [inside] + PACT [inside] (rxn10587; gapfilling)
H+ [outside] + Sulfite [outside] <=> H+ [inside] + Sulfite [inside] (rxn10604; gapfilling)
S [outside] <=> S [inside] (rxn10605; gapfilling)
H+ [outside] + (CH3)3N [outside] <=> H+ [inside] + (CH3)3N [inside] (rxn10614; gapfilling)
2 Cytochrome c3+ + QH2 <=> 2 Cytochrome c2+ + Q (rxn10811; gapfilling)
H+ [outside] + L-Lactate [inside] <=> H+ [inside] + L-Lactate [outside] (rxn10818; gapfilling)
phenol palmitic acid [outside] <=> phenol palmitic acid [inside] (rxn10819; gapfilling)
K+ [inside] + Na+ [outside] <=> K+ [outside] + Na+ [inside] (rxn10820; gapfilling)
H2O [inside] + ATP [inside] + D-Arabinose [outside] <=> ADP [inside] + Phosphate [inside] + H+ [inside] + D-Arabinose [inside] (rxn10822; gapfilling)
H2CO3 [outside] <=> H2CO3 [inside] (rxn10826; gapfilling)
bimane [inside] <=> bimane [outside] (rxn10830; gapfilling)
H2O [inside] + ATP [inside] + Maltoheptaose [outside] <=> ADP [inside] + Phosphate [inside] + H+ [inside] + Maltoheptaose [inside] (rxn10833; gapfilling)
H2O [inside] + ATP [inside] + TRHL [outside] <=> ADP [inside] + Phosphate [inside] + H+ [inside] + TRHL [inside] (rxn10839; gapfilling)
H2O [inside] + ATP [inside] + Citrate [outside] <=> ADP [inside] + Phosphate [inside] + H+ [inside] + Citrate [inside] (rxn10842; gapfilling)
Nicotinamide [outside] <=> Nicotinamide [inside] (rxn10867; gapfilling)
H2O [inside] + ATP [inside] + L-Serine [outside] <=> ADP [inside] + Phosphate [inside] + L-Serine [inside] + H+ [inside] (rxn10883; gapfilling)
H+ [outside] + Fumarate [inside] <=> H+ [inside] + Fumarate [outside] (rxn10901; gapfilling)
NADPH [inside] + 3 H+ [inside] + Menaquinone6 [inside] <=> NADP [inside] + 2 H+ [outside] + Menaquinol6 [inside] (rxn10910; gapfilling)
Acetamide [outside] <=> Acetamide [inside] (rxn10936; gapfilling)
Acrylamide [outside] <=> Acrylamide [inside] (rxn10941; gapfilling)
2 H+ [inside] + H2 [outside] + Menaquinone6 [inside] <=> 2 H+ [outside] + Menaquinol6 [inside] (rxn10968; gapfilling)
H+ [outside] + Nitrate [inside] <=> H+ [inside] + Nitrate [outside] (rxn10977; gapfilling)
H+ [outside] + Orotate [outside] <=> H+ [inside] + Orotate [inside] (rxn10978; gapfilling)
Pimelate [outside] <=> Pimelate [inside] (rxn10979; gapfilling)
4 H+ [inside] + 2 Cytochrome c3+ [inside] + Menaquinol6 [inside] <=> 4 H+ [outside] + 2 Cytochrome c2+ [inside] + Menaquinone6 [inside] (rxn10990; gapfilling)
Ca2+ [outside] + Citrate [outside] <=> Ca2+ [inside] + Citrate [inside] (rxn11077; gapfilling)
Citrate [outside] + Mg [outside] <=> Citrate [inside] + Mg [inside] (rxn11078; gapfilling)
H+ [outside] + galacturonate [outside] <=> H+ [inside] + D-Galacturonate [inside] (rxn11100; gapfilling)
H+ [outside] + Isoleucine [outside] <=> H+ [inside] + L-Isoleucine [inside] (rxn11110; gapfilling)
H+ [outside] + Lactate [outside] <=> H+ [inside] + Lactate [inside] (rxn11116; gapfilling)
H+ [outside] + Leucine [outside] <=> H+ [inside] + L-Leucine [inside] (rxn11119; gapfilling)
2 H+ [outside] + L-Malate [outside] + Na+ [inside] + Lactate [inside] <=> 2 H+ [inside] + L-Malate [inside] + Na+ [outside] + Lactate [outside] (rxn11137; gapfilling)
Proline [outside] <=> L-Proline [inside] (rxn11167; gapfilling)
H+ [outside] + Valine [outside] <=> H+ [inside] + L-Valine [inside] (rxn11190; gapfilling)
H+ [outside] + DPEP [outside] <=> H+ [inside] + DPEP [inside] (rxn11229; gapfilling)
H+ [outside] + TPEP [outside] <=> H+ [inside] + TPEP [inside] (rxn11230; gapfilling)
H+ [outside] + Ribose [outside] <=> H+ [inside] + D-Ribose [inside] (rxn11277; gapfilling)
ACTN [inside] <=> ACTN [outside] (rxn11319; gapfilling)
ALCTT [inside] <=> ALCTT [outside] (rxn11320; gapfilling)
BDOH [inside] <=> BDOH [outside] (rxn11322; gapfilling)
H+ [outside] + Cysteine [outside] <=> H+ [inside] + L-Cysteine [inside] (rxn11324; gapfilling)
DTYL [inside] <=> DTYL [outside] (rxn11325; gapfilling)
H+ [outside] + Histidine [outside] <=> H+ [inside] + L-Histidine [inside] (rxn11327; gapfilling)
HPL [inside] <=> HPL [outside] (rxn11329; gapfilling)
H+ [outside] + Nicotinamide [outside] <=> H+ [inside] + Nicotinamide [inside] (rxn11334; gapfilling)
PACT [inside] <=> PACT [outside] (rxn11336; gapfilling)
H+ [outside] + Phenylalanine [outside] <=> L-Phenylalanine [inside] + H+ [inside] (rxn11337; gapfilling)
PLCT [inside] <=> PLCT [outside] (rxn11338; gapfilling)
L-Proline [inside] <=> Proline [outside] (rxn11339; gapfilling)
Phosphoenolpyruvate [inside] + Galactose [outside] <=> Pyruvate [inside] + 6-Phospho-D-galactose [inside] (rxn11342; gapfilling)
H+ [outside] + N-Acetyl-D-chondrosamine [outside] <=> H+ [inside] + N-Acetyl-D-chondrosamine [inside] (rxn11396; gapfilling)
H+ [outside] + beta-Methylglucoside [outside] <=> H+ [inside] + beta-Methylglucoside [inside] (rxn11397; gapfilling)
2 H+ [outside] + meso-Tartrate [outside] <=> 2 H+ [inside] + meso-Tartrate [inside] (rxn11398; gapfilling)
H+ [outside] + L-Gulonolactone [outside] <=> H+ [inside] + L-Gulonolactone [inside] (rxn11399; gapfilling)
H+ [outside] + 2',3'-Cyclic AMP [outside] <=> H+ [inside] + 2',3'-Cyclic AMP [inside] (rxn11400; gapfilling)
H+ [outside] + 2',3'-Cyclic CMP [outside] <=> H+ [inside] + 2',3'-Cyclic CMP [inside] (rxn11401; gapfilling)
H+ [outside] + 2',3'-Cyclic UMP [outside] <=> H+ [inside] + 2',3'-Cyclic UMP [inside] (rxn11402; gapfilling)
H+ [outside] + Uridine 2'-phosphate [outside] <=> H+ [inside] + Uridine 2'-phosphate [inside] (rxn11403; gapfilling)
H+ [outside] + Methyl beta-D-galactoside [outside] <=> H+ [inside] + Methyl beta-D-galactoside [inside] (rxn11404; gapfilling)
2 H+ [outside] + N-Carbamyl-L-glutamate [outside] <=> 2 H+ [inside] + N-Carbamyl-L-glutamate [inside] (rxn11406; gapfilling)
H+ [outside] + L-Threonine phosphate [outside] <=> H+ [inside] + L-Threonine phosphate [inside] (rxn11407; gapfilling)
4-Hydroxy-benzylalcohol [outside] <=> 4-Hydroxy-benzylalcohol [inside] (rxn12376; gapfilling)
Anthranilate [outside] <=> Anthranilate [inside] (rxn12383; gapfilling)
Phenylcarbinol [outside] <=> Phenylcarbinol [inside] (rxn12384; gapfilling)
SALC [outside] <=> SALC [inside] (rxn12401; gapfilling)
Octane [outside] <=> Octane [inside] (rxn12402; gapfilling)
D-Aspartate [outside] <=> D-Aspartate [inside] (rxn12404; gapfilling)
4-Guanidinobutanoate [outside] <=> 4-Guanidinobutanoate [inside] (rxn12407; gapfilling)
benzylacetate [outside] <=> benzylacetate [inside] (rxn12408; gapfilling)
ethylsalicylate [outside] <=> ethylsalicylate [inside] (rxn12409; gapfilling)
Aspirin [outside] <=> Aspirin [inside] (rxn12410; gapfilling)
4-hydroxybenzylacetate [outside] <=> 4-hydroxybenzylacetate [inside] (rxn12411; gapfilling)
Dihydrocaffeic acid [outside] <=> Dihydrocaffeic acid [inside] (rxn12412; gapfilling)
Fe [outside] <=> Fe [inside] (rxn12420; gapfilling)
H2O [inside] + ATP [inside] + Toluol [outside] <=> ADP [inside] + Phosphate [inside] + H+ [inside] + Toluol [inside] (rxn12443; gapfilling)
2 H+ [outside] + Carbamoylphosphate [outside] <=> 2 H+ [inside] + Carbamoylphosphate [inside] (rxn12519; gapfilling)
H+ [outside] + D-Allose [outside] <=> H+ [inside] + D-Allose [inside] (rxn12520; gapfilling)
H+ [outside] + D-Threonine [outside] <=> H+ [inside] + D-Threonine [inside] (rxn12521; gapfilling)
H+ [outside] + 2-Oxobutyrate [outside] <=> H+ [inside] + 2-Oxobutyrate [inside] (rxn12522; gapfilling)
H+ [outside] + ala-L-glu-L [outside] <=> H+ [inside] + ala-L-glu-L [inside] (rxn12523; gapfilling)
H+ [outside] + alpha-Methyl-D-glucoside [outside] <=> H+ [inside] + alpha-Methyl-D-glucoside [inside] (rxn12524; gapfilling)
H+ [outside] + MEK [outside] <=> H+ [inside] + MEK [inside] (rxn12525; gapfilling)
H+ [inside] + GLUM [outside] <=> H+ [outside] + GLUM [inside] (rxn12526; gapfilling)
H+ [inside] + Lanthionine [outside] <=> H+ [outside] + Lanthionine [inside] (rxn12527; gapfilling)
H+ [outside] + Acetylcysteine [outside] <=> H+ [inside] + Acetylcysteine [inside] (rxn12528; gapfilling)
H+ [outside] + Glycerol [outside] <=> H+ [inside] + Glycerol [inside] (rxn12529; gapfilling)
H+ [outside] + D-Aspartate [outside] <=> H+ [inside] + D-Aspartate [inside] (rxn12530; gapfilling)
H+ [outside] + D-Methionine [outside] <=> H+ [inside] + D-Methionine [inside] (rxn12531; gapfilling)
H+ [outside] + Xylitol [outside] <=> H+ [inside] + Xylitol [inside] (rxn12532; gapfilling)
H+ [inside] + Phenethylamine [outside] <=> H+ [outside] + Phenethylamine [inside] (rxn12533; gapfilling)
H+ [outside] + Djenkolate [outside] <=> H+ [inside] + Djenkolate [inside] (rxn12534; gapfilling)
H+ [outside] + Isethionate [outside] <=> H+ [inside] + Isethionate [inside] (rxn12535; gapfilling)
H+ [outside] + sorbate [outside] <=> H+ [inside] + sorbate [inside] (rxn12536; gapfilling)
H+ [outside] + D-fructose-6-phosphate [outside] <=> H+ [inside] + D-fructose-6-phosphate [inside] (rxn12537; gapfilling)
H+ [outside] + Tween 80 [outside] <=> H+ [inside] + Tween 80 [inside] (rxn12538; gapfilling)
H+ [outside] + Ethionine [outside] <=> H+ [inside] + Ethionine [inside] (rxn12541; gapfilling)
H+ [outside] + gly-asn-L [outside] <=> H+ [inside] + gly-asn-L [inside] (rxn12542; gapfilling)
2 H+ [outside] + sebacate [outside] <=> 2 H+ [inside] + sebacate [inside] (rxn12543; gapfilling)
H+ [outside] + met-L-ala-L [outside] <=> H+ [inside] + met-L-ala-L [inside] (rxn12544; gapfilling)
3 H+ [outside] + 3-Oxalomalate [outside] <=> 3 H+ [inside] + 3-Oxalomalate [inside] (rxn12545; gapfilling)
H+ [outside] + Lactitol dihydrate [outside] <=> H+ [inside] + Lactitol dihydrate [inside] (rxn12546; gapfilling)
H+ [outside] + 2',3'-Cyclic GMP [outside] <=> H+ [inside] + 2',3'-Cyclic GMP [inside] (rxn12547; gapfilling)
H+ [outside] + Amylotriose [outside] <=> H+ [inside] + Amylotriose [inside] (rxn12548; gapfilling)
H+ [outside] + 4-Hydroxybenzoate [outside] <=> H+ [inside] + 4-Hydroxybenzoate [inside] (rxn12549; gapfilling)
H+ [outside] + 2-Oxovalerate [outside] <=> H+ [inside] + 2-Oxovalerate [inside] (rxn12550; gapfilling)
H+ [outside] + D-Lyxitol [outside] <=> H+ [inside] + D-Lyxitol [inside] (rxn12551; gapfilling)
H+ [outside] + Gly-Met [outside] <=> H+ [inside] + Gly-Met [inside] (rxn12552; gapfilling)
H+ [outside] + Glycerone [outside] <=> H+ [inside] + Glycerone [inside] (rxn12553; gapfilling)
H+ [outside] + Taurine [outside] <=> H+ [inside] + Taurine [inside] (rxn12554; gapfilling)
H+ [outside] + Gly-Gln [outside] <=> H+ [inside] + Gly-Gln [inside] (rxn12555; gapfilling)
H+ [outside] + Decanoate [outside] <=> H+ [inside] + Decanoate [inside] (rxn12556; gapfilling)
2 H+ [outside] + S-Citramalate [outside] <=> 2 H+ [inside] + S-Citramalate [inside] (rxn12557; gapfilling)
2 H+ [outside] + Ala-Leu [outside] <=> 2 H+ [inside] + Ala-Leu [inside] (rxn12558; gapfilling)
H+ [outside] + butanesulfonate [outside] <=> H+ [inside] + butanesulfonate [inside] (rxn12559; gapfilling)
H+ [outside] + Hypotaurine [outside] <=> H+ [inside] + Hypotaurine [inside] (rxn12560; gapfilling)
H+ [outside] + 3-Hydroxyisobutyrate [outside] <=> H+ [inside] + 3-Hydroxyisobutyrate [inside] (rxn12561; gapfilling)
2 H+ [outside] + Itaconate [outside] <=> 2 H+ [inside] + Itaconate [inside] (rxn12562; gapfilling)
H+ [outside] + Acetamide [outside] <=> H+ [inside] + Acetamide [inside] (rxn12563; gapfilling)
H+ [outside] + Biuret [outside] <=> H+ [inside] + Biuret [inside] (rxn12564; gapfilling)
H+ [outside] + 4-Hydroxybutanoate [outside] <=> H+ [inside] + 4-Hydroxybutanoate [inside] (rxn12565; gapfilling)
H+ [outside] + 5-Aminopentanoate [outside] <=> H+ [inside] + 5-Aminopentanoate [inside] (rxn12566; gapfilling)
H+ [inside] + 3-Sulfinoalanine [outside] <=> H+ [outside] + 3-Sulfinoalanine [inside] (rxn12567; gapfilling)
2 H+ [outside] + Ala-Gln [outside] <=> 2 H+ [inside] + Ala-Gln [inside] (rxn12568; gapfilling)